Hydrogen sulfide biosynthesis in Aspergillus oryzae (strain ATCC 42149 / RIB 40) (Yellow koji mold)

Class: Sulfur metabolism

Sub-pathway: sulfite from sulfate
Step 1 of 3: Sulfate adenylyltransferase, gene met3, UniProt Q8NK83, EC 2.7.7.4
  sulfate + ATP + H(+) = adenosine 5'-phosphosulfate + diphosphate [RHEA:18133]
  Regulation: Allosterically inhibited by 3'-phosphoadenosine 5'-phosphosulfate (PAPS).
  Location: Cytoplasm
  Function: Catalyzes the first intracellular reaction of sulfate assimilation, forming adenosine-5'-phosphosulfate (APS) from inorganic sulfate and ATP. Plays an important role in sulfate activation as a component of the biosynthesis pathway of sulfur-containing amino acids.
  Evidence for the pathway: by sequence model
